Relations of Homo sapiens D-glucurono-6,3-lactone in Recon X, through Pathway Commons
These relations were computed from reaction records, so a cited paper may support only one of the underlying steps.

D-glucurono-6,3-lactone is produced from D-glucuronate [PMID 13587494]; L-gulono-1,4-lactone.
D-glucurono-6,3-lactone is used to produce D-glucarate(2-) [PMID 3779687]; D-glucuronate [PMID 13587494]; L-gulono-1,4-lactone.